# POU2F3 (POU class 2 homeobox 3)

Organism: Homo sapiens
Source: CollecTRI
Content: signed transcription factor to target gene interactions collected from curated and text-mined resources

Activated targets (3):
- CDK11B (cyclin dependent kinase 11B): TFactS; PMID 15656972
- KRT10 (keratin 10): GEREDB; PMID 20888799, 7682011
- SPRR2A (small proline rich protein 2A): ExTRI, GOA, TRRUST; PMID 12624109, 8816448

Repressed targets (2):
- KRT14 (keratin 14): ExTRI, GEREDB; PMID 11429405, 20888799
- MMP19 (matrix metallopeptidase 19): ExTRI, GEREDB; PMID 17195013

Targets with no sign in the literature, counted as activated by default (5):
- RHOH (ras homolog family member H): ExTRI; PMID 12659859
- NPPA (natriuretic peptide A): ExTRI; PMID 17957475
- MX1 (MX dynamin like GTPase 1): ExTRI; PMID 12659859
- CREBBP (CREB binding lysine acetyltransferase): ExTRI; PMID 11429405
- LORICRIN (loricrin cornified envelope precursor protein): ExTRI, GEREDB; PMID 23341029, 9242494
